MNXR186367: vitexin 2''-O-rhamnoside 7-O-methyltransferase

Reaction: S-adenosyl-L-homocysteine (MNXM1102167) = S-adenosyl-L-methionine (MNXM1363767) + vitexin 2''-O-beta-L-rhamnoside (MNXM726908)
Not balanced or not checked.
Compounds:
- S-adenosyl-L-homocysteine (MNXM1102167; chebi:57856), C14H20N6O5S, charge 0, SMILES NC1=NC=NC2=C1N=CN2[C@@H]1O[C@H](CSCC[C@H]([NH3+])C(=O)[O-])[C@@H](O)[C@H]1O
- S-adenosyl-L-methionine (MNXM1363767; chebi:59789), C15H23N6O5S, charge 1, SMILES C[S+](CC[C@H]([NH3+])C(=O)[O-])C[C@H]1O[C@@H](N2C=NC3=C2N=CN=C3N)[C@H](O)[C@@H]1O
- vitexin 2''-O-beta-L-rhamnoside (MNXM726908; chebi:78636), C27H29O14, charge -1, SMILES C[C@@H]1O[C@H](O[C@@H]2[C@@H](O)[C@H](O)[C@@H](CO)O[C@H]2C2=C3OC(C4=CC=C(O)C=C4)=CC(=O)C3=C(O)C=C2[O-])[C@H](O)[C@H](O)[C@H]1O
EC numbers: 2.1.1.153 (vitexin 2''-O-rhamnoside 7-O-methyltransferase)

The same reaction in each source database:
- ModelSEED rxn45566: S-Adenosyl-L-methionine + Vitexin 2''-rhamnoside = S-Adenosyl-homocysteine
